CBS1 (SGD:S000002227)
Organism: Saccharomyces cerevisiae S288C
Type: Gene Ontology causal activity model

Annotated activities:
- CBS1 acts in positive regulation of mitochondrial translation [mutant phenotype: PMID 3033440]
- CBS1 acts in mitochondrial respiratory chain complex III assembly [mutant phenotype: PMID 3033440]
- CBS1 has translation regulator activity [mutant phenotype: PMID 3033440]
Other statements:
- CBS1 (located in mitochondrial ribosome) [physical interaction: PMID 15927884]
- CBS1 (located in mitochondrion) [high throughput direct assay: PMID 16823961]